Organism: Homo sapiens
Source: CollecTRI2
Regulator class: candidate transcription cofactor
Content: signed links from curated resources and from text mining of abstracts (ExTRI2); counts in brackets are statements of an increase or a decrease

Activated targets (24):
- BCL2L2 (BCL2 like 2): ExTRI2; PMID 36802454
- BRCA1 (BRCA1 DNA repair associated): ExTRI2; PMID 29203878
- BST2 (bone marrow stromal cell antigen 2): GOA; PMID 22483866
- CAT (catalase): ExTRI2 (2 up, 0 down); PMID 3654595, 2268310, 3436524
- CCND1 (cyclin D1): ExTRI2; PMID 36802454
- DNAH8 (dynein axonemal heavy chain 8): ExTRI2; PMID 16246722
- EGFR (epidermal growth factor receptor): ExTRI2; PMID 24743307
- GADD45A (growth arrest and DNA damage inducible alpha): ExTRI2; PMID 12767947
- IFIH1 (interferon induced with helicase C domain 1): GOA; PMID 22483866
- IGFBP5 (insulin like growth factor binding protein 5): ExTRI2; PMID 22483866
- IL10 (interleukin 10): ExTRI2; PMID 11442761
- IL6 (interleukin 6): ExTRI2; PMID 18381685
- IRF9 (interferon regulatory factor 9): GOA; PMID 22483866
- MAP2 (microtubule associated protein 2): ExTRI2; PMID 24874740
- MYC (MYC proto-oncogene, bHLH transcription factor): ExTRI2; PMID 36802454
- NEIL2 (nei like DNA glycosylase 2): ExTRI2; PMID 24406253
- OGG1 (8-oxoguanine DNA glycosylase): ExTRI2 (4 up, 0 down); PMID 12483520, 12531019, 9973627, 20673160
- RIGI (RNA sensor RIG-I): GOA; PMID 22483866
- SETDB1 (SET domain bifurcated histone lysine methyltransferase 1): ExTRI2 (2 up, 0 down); PMID 31276581
- SOD1 (superoxide dismutase 1): ExTRI2; PMID 4015619
- STAT1 (signal transducer and activator of transcription 1): GOA; PMID 22483866
- STAT2 (signal transducer and activator of transcription 2): GOA; PMID 22483866
- TNF (tumor necrosis factor): ExTRI2 (2 up, 1 down); PMID 11442761, 18381685, 17095637
- TRBV20OR9-2 (T cell receptor beta variable 20/OR9-2 (non-functional)): ExTRI2; PMID 14599769

Repressed targets (11):
- BECN1 (beclin 1): ExTRI2; PMID 33703976
- CDKN1A (cyclin dependent kinase inhibitor 1A): ExTRI2 (0 up, 2 down); PMID 31811121, 17055654
- HTRA3 (HtrA serine peptidase 3): ExTRI2; PMID 31811121
- IGFBP7 (insulin like growth factor binding protein 7): ExTRI2; PMID 22483866
- MAP1LC3B (microtubule associated protein 1 light chain 3 beta): ExTRI2; PMID 33703976
- NDN (necdin, MAGE family member): ExTRI2; PMID 36586641
- NUP62 (nucleoporin 62): ExTRI2; PMID 33703976
- PARP1 (poly(ADP-ribose) polymerase 1): ExTRI2; PMID 35203571, 31276581
- POLG (DNA polymerase gamma, catalytic subunit): ExTRI2 (0 up, 2 down); PMID 26038566
- PRC1 (protein regulator of cytokinesis 1): ExTRI2; PMID 33199595
- RIF1 (replication timing regulatory factor 1): ExTRI2 (0 up, 2 down); PMID 29203878

Targets with no sign in the literature, given a positive sign by the database's default rules (10):
- GAL (galanin and GMAP prepropeptide): ExTRI2; PMID 22199252
- NUCLEOLIN (nucleolin multifunctional protein): ExTRI2; PMID 31970402, 33590097
- LGALS1 (galectin 1): ExTRI2; PMID 22794311
- MAD2L2 (mitotic arrest deficient 2 like 2): ExTRI2; PMID 29203878
- TFPI (tissue factor pathway inhibitor): ExTRI2; PMID 17545594, 21062970
- ERCC6L (ERCC excision repair 6 like DNA helicase): ExTRI2; PMID 21695076
- ERCC8 (ERCC excision repair 8, CSA ubiquitin ligase complex subunit): ExTRI2; PMID 28562347
- TXNIP (thioredoxin interacting protein): ExTRI2; PMID 22661500
- TP53 (tumor protein p53): ExTRI2; PMID 22661500, 20147962
- AKT1 (AKT serine/threonine kinase 1): ExTRI2; PMID 34316408

Regulator: ERCC6 (ERCC excision repair 6, chromatin remodeling factor)
